rno-miR-26a-3p
Rattus norvegicus, miRTarBase

Content: experimentally tested microRNA to target interactions; genes are those of the organism named

Repressed targets with strong evidence (1):
- Pten (phosphatase and tensin homolog): Luciferase reporter assay, qRT-PCR, Western blotting; Luciferase reporter assay, qRT-PCR, Western blotting (site AUGGUUAGACGAUGCAGAAUAGA); PMID 34228643
